gga-miR-124a-3p
Gallus gallus, miRTarBase

Content: experimentally tested microRNA to target interactions; genes are those of the organism named

Repressed targets with strong evidence (3):
- ITGB1 (integrin subunit beta 1): GFP reporter assay, Immunohistochemistry, In situ hybridization, Luciferase reporter assay, Northern blot, qRT-PCR (site aggucacauggugccuuuu, auccuuguuuuaagugccuuuu); PMID 17344415
- LAMC1 (laminin subunit gamma 1): GFP reporter assay, Immunohistochemistry, In situ hybridization, Luciferase reporter assay, Northern blot, qRT-PCR (site uggcuauggagugccuuaa, uggccccacaguacgugccuucacuucagcuuuuugccuuaa); PMID 17344415
- VMO1 (vitelline membrane outer layer 1 homolog): Luciferase reporter assay (site TGCCTTA); PMID 25458700
